Antimycin A (part 1 of 2)
Homo sapiens, Comparative Toxicogenomics Database, MeSH D000968

Antimycin A results in increased expression of mRNA:
- ABCB6, ADM, AEN, AHSA1, ALDOA, ANLN, ANP32E, ANXA2, ANXA2P2, ARHGAP8, ARL4D, ASCC3, ASNS, ASS1, ATF4, ATF5, ATRX, AURKB, B2M, BAG3, BAMBI, BANF1, BAX, BIRC5, BTG2, BTG3, BUB1, BZW2, C1D, CARS1, CBX4, CCN1, CCN2, CCNA2, CCNB1, CCNB2, CCND2, CCNG1, CCNH, CDC6, CDCA3, CDCA5, CDCA8, CDK1, CDKN3, CDT1, CEBPA, CEBPB, CENPF, CENPU, CENPW, CEP55, CHAC1, CHEK1, CKS1B, CKS2, CLIC4, CNN3, CNTN1, COA6, COL16A1, COL1A1, COL4A1, COL4A2, CREBRF, CREG1, CSRNP1, CTNNAL1, CTSL, DDIT3, DDIT4, DEK, DEPDC1B, DLGAP5, DLL1, DNAJB6, DUSP1, DUSP14, DUSP4, EGR1, EIF1AX, EIF4EBP1, EIF6, EMG1, ERBB3, ETS1, EXOSC8, RUMY1, RUMY3, SACK1D, FAS, FGF2, FKBP4, FKBP5, FLNA, FLRT3, FOS, FOSB, FOSL1, FTH1, FTL, FUT1, GABPB1, GADD45A, GADD45B, GATA2, GCLM, GDF15, GFOD1, GINS2, GJA1, GMNN, GRB10, H1-2, H2AC11, H2AC15, H2AC19, H2AC6, H2BC14, H2BC15, H2BC3, H2BC5, H3C10, H3C2, H3C4, HBA2, HERC5, HERPUD1, HES1, HES5, HLA-A, HLA-E, HMGA2, HMMR, HMOX1, HSP90AA1, HSP90AB1, HSPA1A, HSPA1B, HSPA2, HSPA5, HSPA6, HSPB1, HSPB8, HSPD1, HSPE1, ID2, IER3, IFI44L, IFIT1 (PMID 33512557)
- IFITM1, IFRD1, IFRD2, IKBIP, INPP1, INSIG1, IPO5, IRF1, JMJD6, KIF14, KIF15, KIF20A, KIF23, KIF2C, KLF5, KLF6, KRT17, LUM, MAFF, MAP1LC3B, MBNL2, MCL1, MCM7, MDK, MDM2, ME1, MED21, MEFV, MKI67, MTHFD2, MYBL2, MYC, NCAPH, NEK2, NFE2L1, NOP58, NPTX1, NQO1, NR3C1, NR4A2, NUP50, NUS1P3, OIP5, PARP2, PBK, PCDH8, PCK1, PDIA5, PDIA6, PDK4, PGA5, PGM3, PHGDH, PMAIP1, POLE3, POLR1C, POLR2H, PPIE, PPM1D, PPP1CC, PPP1R15A, PRR11, PSAT1, PTTG1, RBM6, REL, RGS2, RPL11, RPL13AP5, RPL17, RPL35, RPL36, RPL7A, RPS18, RPS2, RPS25, RPS3, RPS5, RPS7, RPSA, RRAD, RRM2, RRM2B, RRP1B, RRP8, RRS1, S100A13, S100A4, SAT1, SEM1, SEMA5A, SERTAD1, SESN2, SHB, SHCBP1, SLC18A2, SLC30A1, SLC3A2, SLC6A2, SLC7A5, SMC4, SNAI2, SNCA, SNHG8, SNRPD3, SOCS3, SPAG5, SPC25, SRSF10, SYTL1, TACC3, TAF7, TAF9, TAGLN, TCEAL9, TGFB1, TIPARP, TIPIN, TNFRSF10B, TNFRSF12A, TNFSF13B, TOP2A, TP53I3, TPX2, TRIB1, TRIB3, TXNDC5, TXNRD1, TXNRD2, TYMS, UBB, UBE2C, UTP14A, VEGFA, VIM, WARS1, WDR43, XBP1, ZBTB21, ZFAND2A, ZNF469, ZRANB2 (PMID 33512557)
- CASP3, CAT, HIF1A, MTOR, NFE2L2, PTEN, RAD54L, SIRT3, SOD2 (PMID 35430258)
- BNIP1, FAM217B, MSL1, ZNF383 (PMID 33770205)
- CYP3A5, KLHL24, PFKP (PMID 34642769)
- CD14, CD38 (PMID 10491287)
- CXCL8 (PMID 22549761)
- ULK1 (PMID 27629431)

Antimycin A results in decreased expression of mRNA:
- ABHD6, ACADVL, ADAM10, AKR1B1, AKR7A2, AKT1, ALAS1, ALDH2, ALDH7A1, AMER1, ANKRD20A13P, AP3M1, APLP1, ARRDC4, ATM, ATMIN, ATP11B, ATP11C, ATP5F1C, ATP6V0E1, ATP6V1B2, B3GALT6, BCL2L13, BCL7B, BID, BMF, BPHL, BRD3, BSCL2, C2CD5, CALM1, CAMK2B, CAPS, CASP9, CAST, CBR1, CCL15, CD24, CD55, CDH10, CDH2, CDK5, CDK5R1, CEL, CEMIP2, CEP57, CETN3, CHMP4A, CHMP6, CHRNB2, CIAO2A, COG2, COPS5, CPNE3, CRAMP1, CRK, CSNK1D, CTPS1, CTTN, CXCR4, DAAM1, DAG1, DAXX, DCTD, DCX, DDX60, DFFB, DRD2, DYNLT3, EBNA1BP2, ECI1, EIF3E, ELAVL1, ELAVL3, ELMOD1, EP300, EPHA3, EPHB2, ETV1, EVL, FAM174A, FASN, FEZ2, FIG4, FPGS, FYN, FZD1, FZD2, G6PD, GALNT3, GAP43, GEMIN5, GLDC, GLI3, GNAI2, GNPDA1, GPC1, GRIA2, GRM4, GSTM2, HDAC2, IFITM3, IGFBP2, INA, INSM1, ISL1, ITPR2, KDM3A, KDM5B, KIAA0753, KIF5C, KLHL9, KRT19, KYAT3, L1CAM, LAMP1, LMOD1, LOXL1, LRP4, LRRC41, MACF1, MALAT1, MAP1B, MAP2, MAP2K4, MAP6, MAPK3, MAPRE3, MAPT, METRN, MLLT11, MNAT1, MORN2, MRE11, MSI2, MTA1, MYCBP2, NAV1, NCAM1, NCAN, MT-ND6, NEFL, NFATC3, NHLH1, NIT1, NNT, NOL3, NOTCH3, NPC1, NR2F1 (PMID 33512557)
- NR5A1, NRAS, NRCAM, NRG1, NRXN1, ONECUT1, OPHN1, P2RX3, PAFAH1B3, PCDHA9, PDCD6IP, PEBP1, PEG10, PEX3, PGK1, PHKB, PHLDA1, PINK1, PIP4K2B, PITPNA, PLSCR3, POU4F1, POU4F2, PPARD, PPP1R17, PRAF2, PRDX3, PRKACA, PRKAG1, PRKAR1A, PRKCB, PRKN, PTPRF, RAB31, RALGDS, RBX1, RELN, RNF167, RPAP3, RPS10, RTN4IP1, SACM1L, SATB1, SCOC, SEMA6D, SIX1, SLC11A2, SLC17A6, SLC1A2, SLC25A4, SLC2A6, SLC35A5, SNX13, SNX7, SOCS2, SPDEF, SRD5A1, SSR1, STAT4, STEAP1, STK25, SYP, TAPBP, TARBP1, TCEAL4, TCF4, TCTA, TCTN1, TFAP2A, TFDP1, TGFB3, TLK2, TM2D2, TM9SF3, TMEM185A, TNC, TNIP1, TRIM13, TRPV1, TSG101, TSKU, TSPAN3, TST, TUBB2A, TUBB2B, TUT7, TXNIP, UBE2Q2, UCHL1, UNC50, UQCRFS1, VAPB, VAV3, VDAC1, VGLL4, VPS72, WDR7, WDTC1, YWHAB, ZBTB41, ZEB2, ZNF589, ZNG1E, ZNG1F (PMID 33512557)
- EAF2, IDI1, IL3RA, INPP5F, POTEM, SRGAP3, SWT1, YES1 (PMID 33770205)
- CCNA2, CCNB1 (PMID 12730239)
- CDC6, DDC (PMID 34642769)
- CP (PMID 19019832)
- FAS (PMID 8902626)

Antimycin A results in decreased expression of protein:
- CCL2, CCL3, CCL4, CCL5, CXCL8, VEGFA (PMID 20116850)
- CCNA2, CCNB1 (PMID 12730239)
- CP (PMID 19019832)

Antimycin A results in increased expression of protein:
- CXCL8 (PMID 22549761)
- JUN (PMID 16237197)
- PTGS2 (PMID 24609059)
- SOD2 (PMID 35430258)
- ULK1 (PMID 27629431)

Antimycin A results in increased cleavage of protein:
- CASP3, CASP8, CASP9 (PMID 32662599)
- PARP1 (PMID 16237197)

Antimycin A results in increased activity of protein:
- CASP1 (PMID 30582969)
- CASP3 (PMID 24732427)
- MMP2 (PMID 11929863)

Antimycin A results in increased degradation of mRNA:
- CP (PMID 19019832)

Antimycin A results in decreased localization of protein:
- ELAVL1 (PMID 12730239)

Antimycin A results in decreased expression of protein modified form:
- IL6R (PMID 20116850)

Antimycin A affects the localization of protein:
- RELA (PMID 24609059)

Interactions in context:
- Antimycin A promotes the reaction [ATG13 protein results in increased expression of ULK1 protein] (PMID 27629431)
- ATG13 protein promotes the reaction [Antimycin A results in increased expression of ULK1 protein] (PMID 27629431)
- [PINK1 protein affects the susceptibility to [Trifluoperazine co-treated with Antimycin A co-treated with oligomycin A]] which affects the expression of ATP6V1H mRNA (PMID 28366621)
- Acetylcysteine inhibits the reaction [Antimycin A results in increased expression of BAX mRNA] (PMID 35430258)
- BCL2 protein results in decreased susceptibility to Antimycin A (PMID 12730627)
- PK 11195 inhibits the reaction [BCL2 protein results in decreased susceptibility to Antimycin A] (PMID 12730627)
- Acetylcysteine inhibits the reaction [Antimycin A results in increased cleavage of CASP3 protein] (PMID 32662599)
- Acetylcysteine inhibits the reaction [Antimycin A results in increased expression of CASP3 mRNA] (PMID 35430258)
- Ascorbic Acid inhibits the reaction [Antimycin A results in increased activity of CASP3 protein] (PMID 24732427)
- Ascorbic Acid inhibits the reaction [[chromium hexavalent ion co-treated with Antimycin A] results in increased activity of CASP3 protein] (PMID 24732427)
- [chromium hexavalent ion co-treated with Antimycin A] results in increased activity of CASP3 protein (PMID 24732427)
- Acetylcysteine inhibits the reaction [Antimycin A results in increased cleavage of CASP8 protein] (PMID 32662599)
- Acetylcysteine inhibits the reaction [Antimycin A results in increased cleavage of CASP9 protein] (PMID 32662599)
- Acetylcysteine inhibits the reaction [Antimycin A results in increased expression of CAT mRNA] (PMID 35430258)
- Antimycin A inhibits the reaction [ELAVL1 protein binds to CCNA2 3' UTR] (PMID 12730239)
- Antimycin A inhibits the reaction [ELAVL1 protein binds to CCNB1 3' UTR] (PMID 12730239)
- Acetylcysteine inhibits the reaction [[Antimycin A co-treated with IL1B protein] results in increased expression of CXCL8 protein] (PMID 22549761)
- Antimycin A inhibits the reaction [acetylleucyl-leucyl-norleucinal results in increased expression of CXCL8 mRNA] (PMID 12208513)
- Antimycin A inhibits the reaction [benzyloxycarbonylleucyl-leucyl-leucine aldehyde results in increased expression of CXCL8 mRNA] (PMID 12208513)
- Antimycin A inhibits the reaction [lactacystin results in increased expression of CXCL8 mRNA] (PMID 12208513)
- Antimycin A inhibits the reaction [MG 262 results in increased expression of CXCL8 mRNA] (PMID 12208513)
- Antimycin A promotes the reaction [IL1B protein results in increased expression of CXCL8 mRNA] (PMID 22549761)
- Antimycin A promotes the reaction [IL1B protein results in increased expression of CXCL8 protein] (PMID 22549761)
- Antimycin A promotes the reaction [TNF protein results in increased expression of CXCL8 mRNA] (PMID 22549761)
- Antimycin A promotes the reaction [TNF protein results in increased expression of CXCL8 protein] (PMID 22549761)
- BAY 11-7085 inhibits the reaction [[Antimycin A co-treated with IL1B protein] results in increased expression of CXCL8 protein] (PMID 22549761)
- Resveratrol inhibits the reaction [[Antimycin A co-treated with IL1B protein] results in increased expression of CXCL8 protein] (PMID 22549761)
- Acetylcysteine inhibits the reaction [Antimycin A results in increased expression of HIF1A mRNA] (PMID 35430258)
- Antimycin A inhibits the reaction [N-caproylsphingosine results in increased expression of ICAM1 mRNA] (PMID 12952965)
- Antimycin A promotes the reaction [IL1B protein results in increased expression of PTGS2 protein] (PMID 24609059)
- IL1B protein promotes the reaction [Antimycin A results in increased expression of PTGS2 protein] (PMID 24609059)
- [Antimycin A co-treated with Paraquat] results in increased expression of JUN protein (PMID 16237197)
- [PINK1 protein affects the susceptibility to [Trifluoperazine co-treated with Antimycin A co-treated with oligomycin A]] which affects the expression of LAMP1 mRNA (PMID 28366621)
- Antimycin A inhibits the reaction [Hydrogen Peroxide results in increased phosphorylation of MAPK14 protein] (PMID 15650392)
- [Antimycin A results in increased abundance of Reactive Oxygen Species] which results in increased activity of MMP2 protein (PMID 11929863)
- Acetylcysteine inhibits the reaction [Antimycin A results in increased expression of MTOR mRNA] (PMID 35430258)
- Acetylcysteine inhibits the reaction [Antimycin A results in increased expression of NFE2L2 mRNA] (PMID 35430258)
- Acetylcysteine inhibits the reaction [Antimycin A results in increased expression of NQO1 mRNA] (PMID 35430258)
- Acetylcysteine inhibits the reaction [Antimycin A results in increased cleavage of PARP1 protein] (PMID 32662599)
- [Antimycin A co-treated with Paraquat] results in increased cleavage of PARP1 protein (PMID 16237197)
- PINK1 protein affects the reaction [[oligomycin A co-treated with Antimycin A] affects the localization of PRKN protein] (PMID 28366621)
- PINK1 protein affects the reaction [[oligomycin A co-treated with Antimycin A] affects the localization of TFEB protein] (PMID 28366621)
- PINK1 protein affects the reaction [[oligomycin A co-treated with Antimycin A] results in increased expression of SQSTM1 mRNA] (PMID 28366621)
- PINK1 protein affects the susceptibility to [Trifluoperazine co-treated with Antimycin A co-treated with oligomycin A] (PMID 28366621)
- [PINK1 protein affects the susceptibility to [Trifluoperazine co-treated with Antimycin A co-treated with oligomycin A]] which affects the expression of TFEB mRNA (PMID 28366621)
- Trifluoperazine affects the reaction [PINK1 protein affects the reaction [[oligomycin A co-treated with Antimycin A] affects the localization of TFEB protein]] (PMID 28366621)
- [oligomycin A co-treated with Antimycin A] affects the localization of PRKN protein (PMID 28366621)
- [Oligomycins co-treated with Antimycin A] affects the localization of PRKN protein (PMID 28673964)
- Acetylcysteine inhibits the reaction [Antimycin A results in increased expression of PTEN mRNA] (PMID 35430258)
- Acetylcysteine inhibits the reaction [Antimycin A results in increased expression of RAD54L mRNA] (PMID 35430258)
- Acetylcysteine inhibits the reaction [Antimycin A results in increased expression of SIRT3 mRNA] (PMID 35430258)
- Acetylcysteine inhibits the reaction [Antimycin A results in increased expression of SOD2 mRNA] (PMID 35430258)
- Antimycin A inhibits the reaction [TNF protein results in increased expression of SOD2 mRNA] (PMID 11264281)
- [oligomycin A co-treated with Antimycin A] results in increased expression of SQSTM1 mRNA (PMID 28366621)
- [oligomycin A co-treated with Antimycin A] affects the localization of TFEB protein (PMID 28366621)
- TRP53 protein results in increased susceptibility to Antimycin A (PMID 24040102)
- Antimycin A inhibits the reaction [Cycloheximide results in decreased expression of ULK1 protein] (PMID 27629431)
- Antimycin A inhibits the reaction [Nitrogen deficiency results in decreased expression of ULK1 protein] (PMID 27629431)
- Cycloheximide inhibits the reaction [Antimycin A results in increased expression of ULK1 protein] (PMID 27629431)
- Nitrogen deficiency inhibits the reaction [Antimycin A results in increased expression of ULK1 protein] (PMID 27629431)
- Acetylcysteine inhibits the reaction [Antimycin A results in increased expression of VEGFA mRNA] (PMID 35430258)

Effects on cell and tissue processes:
- Acetylcysteine inhibits the reaction [Antimycin A results in increased activation of cysteine-type endopeptidase activity], in Tongue, Cell Line, Tumor (PMID 32662599)
- Antimycin A results in increased activation of cysteine-type endopeptidase activity, in Gingiva, Cell Line, Tumor (PMID 32662599)
- Antimycin A results in increased activation of cysteine-type endopeptidase activity, in Tongue, Cell Line, Tumor (PMID 32662599)
- benzyloxycarbonylvalyl-alanyl-aspartyl fluoromethyl ketone inhibits the reaction [Antimycin A results in increased activation of cysteine-type endopeptidase activity], in Tongue, Cell Line, Tumor (PMID 32662599)
- [Antimycin A results in increased positive regulation of peptidyl-threonine phosphorylation] which results in increased AMP-activated protein kinase activity, in Lung, Cell Line, Tumor (PMID 27629431)
- Acetylcysteine inhibits the reaction [Antimycin A results in increased apoptotic process], in Tongue, Cell Line, Tumor (PMID 32662599)
- Acetylcysteine inhibits the reaction [Antimycin A results in increased apoptotic process], in Adipose Tissue, Mesenchymal Stem Cells, Cells, Cultured (PMID 35430258)
- [Antimycin A co-treated with chromium hexavalent ion] results in increased apoptotic process, in HeLa Cells (PMID 24732427)
- Antimycin A results in increased apoptotic process, in HCT116 Cells (PMID 24040102)
- Antimycin A results in increased apoptotic process, in Gingiva, Cell Line, Tumor (PMID 32662599)
- Antimycin A results in increased apoptotic process, in Tongue, Cell Line, Tumor (PMID 32662599)
- Antimycin A results in increased apoptotic process, in Adipose Tissue, Mesenchymal Stem Cells, Cells, Cultured (PMID 35430258)
- Ascorbic Acid inhibits the reaction [[Antimycin A co-treated with chromium hexavalent ion] results in increased apoptotic process], in HeLa Cells (PMID 24732427)
- Resveratrol promotes the reaction [TP53 mutant form inhibits the reaction [Antimycin A results in increased apoptotic process]], in HCT116 Cells (PMID 24040102)
- splitomicin inhibits the reaction [TP53 mutant form inhibits the reaction [Antimycin A results in increased apoptotic process]], in HCT116 Cells (PMID 24040102)
- TP53 mutant form inhibits the reaction [Antimycin A results in increased apoptotic process], in HCT116 Cells (PMID 24040102)
- HRAS protein modified form affects the reaction [Antimycin A results in decreased ATP biosynthetic process], in NIH 3T3 Cells (PMID 19923925)
- Antimycin A affects ATP metabolic process, in Neurons, Cell Line, Transformed, Intracellular Space (PMID 33512557)
- Antimycin A affects ATP metabolic process, in Hep G2 Cells, Cytoplasm (PMID 34642769)
- Antimycin A affects ATP metabolic process, in Hep G2 Cells, Mitochondria (PMID 34642769)
- Antimycin A affects ATP metabolic process, in HeLa Cells (PMID 24732427)
- [Antimycin A affects ATP metabolic process] which results in decreased abundance of Adenosine Triphosphate, in Neurons, Cell Line, Transformed, Intracellular Space (PMID 33512557)
- [Antimycin A affects ATP metabolic process] which results in decreased abundance of Adenosine Triphosphate, in Hep G2 Cells, Mitochondria (PMID 34642769)
- [Antimycin A affects ATP metabolic process] which results in decreased abundance of Adenosine Triphosphate, in Hep G2 Cells, Cytoplasm (PMID 34642769)
- [Antimycin A affects ATP metabolic process] which results in decreased abundance of Antimycin A, in Hep G2 Cells, Cytoplasm (PMID 34642769)
- [Antimycin A affects ATP metabolic process] which results in increased abundance of Adenosine Triphosphate, in HeLa Cells (PMID 24732427)
